Cefiderocol (USAN)
KEGG drug D11302

## Properties
Formula: C30H34ClN7O10S2
Exact mass: 751.1497
Mol weight: 752.22

## Efficacy
Antibacterial, Cell wall biosynthesis inhibitor

## Targets
penicillin binding protein

## Class
Antibacterial
DG01710  beta-Lactam antibiotic
DG01714  Cephalosporin skeleton group
DG01488  Cephem

## Classification
Anatomical Therapeutic Chemical (ATC) classification > J ANTIINFECTIVES FOR SYSTEMIC USE > J01 ANTIBACTERIALS FOR SYSTEMIC USE > J01D OTHER BETA-LACTAM ANTIBACTERIALS > J01DI Other cephalosporins and penems > J01DI04 Cefiderocol
Drug groups > Antibacterial > DG01710  beta-Lactam antibiotic > DG01714  Cephalosporin skeleton group > DG01488  Cephem > DG02976  Cefiderocol
Antimicrobials > Antibacterials > Cell wall biosynthesis inhibitor, beta-lactam > Other cephalosporin

## Comment
Siderophore cephalosporin
ATC code: J01DI04
Chemical structure group: DG02976
Product (DG02976): D11013<JP/US>

## Cross-references
CAS: 1225208-94-5
PubChem: 384585280
